Pathway figure: Intragenic suppressor mutations of the COQ8 protein kinase homolog restore coenzyme Q biosynthesis and function in Saccharomyces cerevisiae
Paper: Intragenic suppressor mutations of the COQ8 protein kinase homolog restore coenzyme Q biosynthesis and function in Saccharomyces cerevisiae. Agape M. Awad, et al. PLoS One. 2020;15(6):e0234192. PMC7263595, F1
Text mining of the figure suggests these Homo sapiens genes: COQ2, COQ6, COQ3, COQ5, COQ7, COQ9, COQ4

Caption: A, The pathway for the enzymatic formation of Q6 in yeast, starting with 4-hydroxybenzoic acid as the ring precursor. Questions marks indicate unknown steps involved in the decarboxylation and hydroxylation of the intermediate(s) leading to reduced coenzyme Q6H2. B, The schematic of a high-molecular mass complex in yeast, termed the CoQ synthome. Coq1, Coq2, and Coq10 polypeptides are not observed as members of the high-molecular mass complex. Coq1 and Coq2 produce HHB (designated by the dark gray hexagon). This early CoQ-intermediate is converted by subsequent action of Coq6 and other Coq polypeptides to an essential lipid component of the CoQ synthome (shown as a light gray hexagon in association with Coq4). Coq8 physically associates with Coq6 and is an ancient atypical kinase, thought to be responsible for the regulatory phosphorylation of Coq3, Coq5 and Coq7 and/or ATPase activity. Q6, the product of the CoQ synthome, is designated by the orange hexagon.
